Organism: Fusarium fujikuroi IMI 58289
Core enzymes: HR-PKS

Genes, in cluster order
- GPY1 (FFUJ_12020; XP_023438013.1): polyketide synthase GPY1
- GPY2 (FFUJ_12021; XP_023438014.1): ABC transporter GPY2

References: PMID 27856636, doi:10.1074/jbc.M116.753053

The cluster makes gibepyrone A (FunBGCs FBGC00299).